RNF43 (ring finger protein 43)
Homo sapiens, UbiBrowser, known E3 ligase substrates

E3 family: RING

Substrates (3):
- AKAP8L (A-kinase anchoring protein 8 like): HAP95 is ubiquitylated and subjected to a proteasome-dependent degradation pathway, however, the experiments in which 293 cells expressing both RNF43 and HAP95 were treated with a proteasome inhibitor, MG132, show that HAP95 is unlikely to serve as a substrate of RNF43 ubiquitin ligase; PMID 18313049
- FZD5 (frizzled class receptor 5): PMID 22895187
- RNF43 (ring finger protein 43): PMID 18313049
